INSR (Homo sapiens): relations recorded in NCI Pathway Interaction Database
These relations were computed from reaction records, so a cited paper may support only one of the underlying steps.

INSR has its phosphorylation controlled by PTPRA [PMID 1321126, 1599438, 8244979, 10066179, 11579209].
INSR has its transport controlled by PTPRA [PMID 1321126, 1599438, 8244979, 10066179, 11579209].